Automatic matches of the figure's words to Homo sapiens gene names (unchecked): BAX, EIF2A, ATF4

Caption: Proposed model of SubAB-induced PERK-mediated apoptosis signaling pathway in HeLa cells. See the text for additional details.
Paper: Regulation of Subtilase Cytotoxin-Induced Cell Death by an RNA-Dependent Protein Kinase-Like Endoplasmic Reticulum Kinase-Dependent Proteasome Pathway in HeLa Cells. Kinnosuke Yahiro, et al. Infect Immun. 2012 May;80(5):1803-1814. PMC3347452, F7
Pathway figure: Proposed model of SubAB-induced PERK-mediated apoptosis signaling pathway in HeLa cells
